Steroid hormone biosynthesis in Canis lupus familiaris (Dog) (Canis familiaris)

Class: Steroid hormone biosynthesis

Member: Aromatase, gene CYP19A1, UniProt Q5QQX7, EC 1.14.14.14
  testosterone + 3 reduced [NADPH--hemoprotein reductase] + 3 O2 => 17beta-estradiol + formate + 3 oxidized [NADPH--hemoprotein reductase] + 4 H2O + 4 H(+) [RHEA:38191]
  androst-4-ene-3,17-dione + 3 reduced [NADPH--hemoprotein reductase] + 3 O2 => estrone + formate + 3 oxidized [NADPH--hemoprotein reductase] + 4 H2O + 4 H(+) [RHEA:38195]
  androst-4-ene-3,17-dione + reduced [NADPH--hemoprotein reductase] + O2 => 19-hydroxyandrost-4-ene-3,17-dione + oxidized [NADPH--hemoprotein reductase] + H2O + H(+) [RHEA:38199]
  19-hydroxyandrost-4-ene-3,17-dione + reduced [NADPH--hemoprotein reductase] + O2 => 19-oxo-androst-4-ene-3,17-dione + oxidized [NADPH--hemoprotein reductase] + 2 H2O + H(+) [RHEA:38203]
  19-oxo-androst-4-ene-3,17-dione + reduced [NADPH--hemoprotein reductase] + O2 => estrone + formate + oxidized [NADPH--hemoprotein reductase] + H2O + 2 H(+) [RHEA:38207]
  estrone + reduced [NADPH--hemoprotein reductase] + O2 => 2-hydroxyestrone + oxidized [NADPH--hemoprotein reductase] + H2O + H(+) [RHEA:47208]
  17beta-hydroxy-5alpha-androstan-3-one + reduced [NADPH--hemoprotein reductase] + O2 => 17beta,19-dihydroxy-3-oxo-5alpha-androstanone + oxidized [NADPH--hemoprotein reductase] + H2O + H(+) [RHEA:53200]
  17beta,19-dihydroxy-3-oxo-5alpha-androstanone + reduced [NADPH--hemoprotein reductase] + O2 => 17beta-hydroxy-3,19-dioxo-5alpha-androstanone + oxidized [NADPH--hemoprotein reductase] + 2 H2O + H(+) [RHEA:53204]
  17beta-hydroxy-3,19-dioxo-5alpha-androstanone + reduced [NADPH--hemoprotein reductase] + O2 => 17beta-hydroxy-3-oxo-19-nor-5alpha-androst-1-ene + formate + oxidized [NADPH--hemoprotein reductase] + H2O + 2 H(+) [RHEA:53276]
  Cofactors: heme
  Location: Endoplasmic reticulum membrane; Multi-pass membrane protein. Microsome membrane; Multi-pass membrane protein
  Evidence for the pathway: by similarity
Member: Cytochrome P450 1A1, gene CYP1A1, UniProt P56590, EC 1.14.14.1, 4.2.1.152
  an alcohol + oxidized [NADPH--hemoprotein reductase] + H2O + H(+) => an organic molecule + reduced [NADPH--hemoprotein reductase] + O2 [RHEA:17149]
  estrone + reduced [NADPH--hemoprotein reductase] + O2 => 2-hydroxyestrone + oxidized [NADPH--hemoprotein reductase] + H2O + H(+) [RHEA:47208]
  estrone + reduced [NADPH--hemoprotein reductase] + O2 => 4-hydroxyestrone + oxidized [NADPH--hemoprotein reductase] + H2O + H(+) [RHEA:47292]
  estrone + reduced [NADPH--hemoprotein reductase] + O2 => 6alpha-hydroxyestrone + oxidized [NADPH--hemoprotein reductase] + H2O + H(+) [RHEA:47308]
  estrone + reduced [NADPH--hemoprotein reductase] + O2 => 15alpha-hydroxyestrone + oxidized [NADPH--hemoprotein reductase] + H2O + H(+) [RHEA:47312]
  estrone + reduced [NADPH--hemoprotein reductase] + O2 => 16alpha-hydroxyestrone + oxidized [NADPH--hemoprotein reductase] + H2O + H(+) [RHEA:47204]
  17beta-estradiol + reduced [NADPH--hemoprotein reductase] + O2 => 2-hydroxy-17beta-estradiol + oxidized [NADPH--hemoprotein reductase] + H2O + H(+) [RHEA:47212]
  17beta-estradiol + reduced [NADPH--hemoprotein reductase] + O2 => 4-hydroxy-17beta-estradiol + oxidized [NADPH--hemoprotein reductase] + H2O + H(+) [RHEA:47280]
  17beta-estradiol + reduced [NADPH--hemoprotein reductase] + O2 => 6alpha-hydroxy-17beta-estradiol + oxidized [NADPH--hemoprotein reductase] + H2O + H(+) [RHEA:47284]
  17beta-estradiol + reduced [NADPH--hemoprotein reductase] + O2 => 7alpha-hydroxy-17beta-estradiol + oxidized [NADPH--hemoprotein reductase] + H2O + H(+) [RHEA:47288]
  17beta-estradiol + reduced [NADPH--hemoprotein reductase] + O2 => 15alpha-hydroxy-17beta-estradiol + oxidized [NADPH--hemoprotein reductase] + H2O + H(+) [RHEA:47276]
  (5Z,8Z,11Z)-eicosatrienoate + reduced [NADPH--hemoprotein reductase] + O2 => 19-hydroxy-(5Z,8Z,11Z)-eicosatrienoate + oxidized [NADPH--hemoprotein reductase] + H2O + H(+) [RHEA:50076]
  (5Z,8Z,11Z,14Z)-eicosatetraenoate + reduced [NADPH--hemoprotein reductase] + O2 => 16-hydroxy-(5Z,8Z,11Z,14Z)-eicosatetraenoate + oxidized [NADPH--hemoprotein reductase] + H2O + H(+) [RHEA:49972]
  (5Z,8Z,11Z,14Z)-eicosatetraenoate + reduced [NADPH--hemoprotein reductase] + O2 => 17-hydroxy-(5Z,8Z,11Z,14Z)-eicosatetraenoate + oxidized [NADPH--hemoprotein reductase] + H2O + H(+) [RHEA:49968]
  (5Z,8Z,11Z,14Z)-eicosatetraenoate + reduced [NADPH--hemoprotein reductase] + O2 => 18-hydroxy-(5Z,8Z,11Z,14Z)-eicosatetraenoate + oxidized [NADPH--hemoprotein reductase] + H2O + H(+) [RHEA:39811]
  (5Z,8Z,11Z,14Z)-eicosatetraenoate + reduced [NADPH--hemoprotein reductase] + O2 => 19-hydroxy-(5Z,8Z,11Z,14Z)-eicosatetraenoate + oxidized [NADPH--hemoprotein reductase] + H2O + H(+) [RHEA:39759]
  (5Z,8Z,11Z,14Z,17Z)-eicosapentaenoate + reduced [NADPH--hemoprotein reductase] + O2 => 19-hydroxy-(5Z,8Z,11Z,14Z,17Z)-eicosapentaenoate + oxidized [NADPH--hemoprotein reductase] + H2O + H(+) [RHEA:39787]
  (5Z,8Z,11Z,14Z)-eicosatetraenoate + reduced [NADPH--hemoprotein reductase] + O2 => (8R,9S)-epoxy-(5Z,11Z,14Z)-eicosatrienoate + oxidized [NADPH--hemoprotein reductase] + H2O + H(+) [RHEA:49884]
  (5Z,8Z,11Z,14Z)-eicosatetraenoate + reduced [NADPH--hemoprotein reductase] + O2 => (11R,12S)-epoxy-(5Z,8Z,14Z)-eicosatrienoate + oxidized [NADPH--hemoprotein reductase] + H2O + H(+) [RHEA:49880]
  (5Z,8Z,11Z,14Z)-eicosatetraenoate + reduced [NADPH--hemoprotein reductase] + O2 => (14S,15R)-epoxy-(5Z,8Z,11Z)-eicosatrienoate + oxidized [NADPH--hemoprotein reductase] + H2O + H(+) [RHEA:49856]
  (5Z,8Z,11Z,14Z)-eicosatetraenoate + reduced [NADPH--hemoprotein reductase] + O2 => (14R,15S)-epoxy-(5Z,8Z,11Z)-eicosatrienoate + oxidized [NADPH--hemoprotein reductase] + H2O + H(+) [RHEA:49860]
  (5Z,8Z,11Z,14Z,17Z)-eicosapentaenoate + reduced [NADPH--hemoprotein reductase] + O2 => (17R,18S)-epoxy-(5Z,8Z,11Z,14Z)-eicosatetraenoate + oxidized [NADPH--hemoprotein reductase] + H2O + H(+) [RHEA:39779]
  (4Z,7Z,10Z,13Z,16Z,19Z)-docosahexaenoate + reduced [NADPH--hemoprotein reductase] + O2 => (19S,20R)-epoxy-(4Z,7Z,10Z,13Z,16Z)-docosapentaenoate + oxidized [NADPH--hemoprotein reductase] + H2O + H(+) [RHEA:52124]
  (4Z,7Z,10Z,13Z,16Z,19Z)-docosahexaenoate + reduced [NADPH--hemoprotein reductase] + O2 => (19R,20S)-epoxy-(4Z,7Z,10Z,13Z,16Z)-docosapentaenoate + oxidized [NADPH--hemoprotein reductase] + H2O + H(+) [RHEA:52120]
  all-trans-retinol + reduced [NADPH--hemoprotein reductase] + O2 => all-trans-retinal + oxidized [NADPH--hemoprotein reductase] + 2 H2O + H(+) [RHEA:42092]
  all-trans-retinal + reduced [NADPH--hemoprotein reductase] + O2 => all-trans-retinoate + oxidized [NADPH--hemoprotein reductase] + H2O + 2 H(+) [RHEA:42088]
  (13S)-hydroperoxy-(9Z,11E)-octadecadienoate => 13-oxo-(9Z,11E)-octadecadienoate + H2O [RHEA:48716]
  (12S)-hydroperoxy-(5Z,8Z,10E,14Z)-eicosatetraenoate => 12-oxo-(5Z,8Z,10E,14Z)-eicosatetraenoate + H2O [RHEA:37947]
  (15S)-hydroperoxy-(5Z,8Z,11Z,13E)-eicosatetraenoate => 15-oxo-(5Z,8Z,11Z,13E)-eicosatetraenoate + H2O [RHEA:48636]
  (5S)-hydroperoxy-(6E,8Z,11Z,14Z)-eicosatetraenoate => 5-oxo-(6E,8Z,11Z,14Z)-eicosatetraenoate + H2O [RHEA:48632]
  Cofactors: heme
  Location: Endoplasmic reticulum membrane; Peripheral membrane protein. Mitochondrion inner membrane; Peripheral membrane protein. Microsome membrane; Peripheral membrane protein. Cytoplasm
  Evidence for the pathway: by similarity
